Relations of Homo sapiens MAOB in PathBank, through Pathway Commons
The pairs below are inferred automatically from reactions and complexes. Any citations are for those, not for the pair itself.

MAOB catalyses a step that precedes the step catalysed by CPS1 [PMID 3996536, 4156831, 6249820, 7248316, 11134050, 16402116]; SUOX.